# Flumazenil
KEGG compound C07825

Properties:
* Formula: C15H14FN3O3
* Exact mass: 303.1019
* Mol weight: 303.29

Comment:
* Same as: D00697

Cross-references:
* CAS: 78755-81-4
* PubChem: 10027
* ChEBI: 5103
* PDB-CCD: FYP[PDBj]
* J-GLOBAL: J23.594F
